tin (ZFIN:ZDB-GENE-070117-2431)
Organism: Danio rerio
Type: Gene Ontology causal activity model

Annotated activities:
- ZDB-GENE-070117-2431 acts causally upstream of or within developmental pigmentation [mutant phenotype: PMID 9007256]